Pathway figure: Tumor microenvironment pathways: Cross regulation in breast cancer metastasis
Paper: Tumor microenvironment pathways: Cross regulation in breast cancer metastasis. Rama Rao Malla, et al. Genes Dis. 2022 Mar;9(2):310-324. PMC8843880, F6
Possible Homo sapiens genes, matched automatically to the figure's text: CTNNB1, MYC, CCND1, CD44, MMP9, NOTCH1, SOX9

Caption: Gamma-secretase inhibitors inhibit Wnt and Notch pathways. Gamma-secretase inhibitors (GSIs) reduce breast cancer progression by targeting Wnt and Notch pathways. GSIs inhibits Notch signaling by preventing the release of Notch ICD via blocking the cleavage of Notch, and Wnt pathway by preventing the release of β-catenin via blocking the cleavage of E-cadherin and CD44 signaling by preventing the release of CD44 ICD via blocking the cleave of CD44 through targeting gamma-secretase.
